Kinetic measurements of one enzymatic reaction
Homo sapiens: 5'-nucleotidase (EC 3.1.3.5). Source: Human placental cytoplasmic 5'-nucleotidase. Kinetic properties and inhibition (PMID 3001058).
  - forward direction; tissue placenta; rate law Michaelis-Menten; pH 7.4, 37 °C; concentration(XMP) 5e-06 to 0.0001 M, concentration(unknown compound) 0.001 to 0.0167 mg/ml, Vmax 8.333e-05 mol s^-1 g^-1, Km(XMP) 6.5e-05 M
Rattus norvegicus: 5'-nucleotidase (EC 3.1.3.5).
  - forward direction; rate law Michaelis-Menten; pH 6.5, 37 °C; Km(XMP) 0.0029 M, concentration(Mg2+) 0.05 M, Vmax 0.000315 mol s^-1 g^-1, concentration(Na+) 0.5 M

Reaction: H2O + XMP <-> Phosphate + Xanthosine (SABIO-RK)